Left side:
- 1,3-di-(9Z-octadecenoyl)-glycerol [1,3-dioleoylglycerol]: CHEBI:75735; formula C39H72O5, charge 0; SMILES CCCCCCCC/C=C\CCCCCCCC(=O)OCC(O)COC(=O)CCCCCCC/C=C\CCCCCCCC
- H2O [water]: CHEBI:15377; formula H2O, charge 0; SMILES O
Right side:
- 3-(9Z-octadecenoyl)-sn-glycerol [3-oleoyl-sn-glycerol]: CHEBI:75938; formula C21H40O4, charge 0; SMILES CCCCCCCC/C=C\CCCCCCCC(=O)OC[C@H](O)CO
- (9Z)-octadecenoate [oleate]: CHEBI:30823; formula C18H33O2, charge -1; SMILES CCCCCCCC/C=C\CCCCCCCC(=O)[O-]
- H(+) [hydron]: CHEBI:15378; formula H, charge 1; SMILES [H+]
Reaction SMILES (left to right): CCCCCCCC/C=C\CCCCCCCC(=O)OCC(O)COC(=O)CCCCCCC/C=C\CCCCCCCC.[H]O[H]>>CCCCCCCC/C=C\CCCCCCCC(=O)OC[C@H](O)CO.CCCCCCCC/C=C\CCCCCCCC(=O)[O-].[H+]
Status: approved, chemically balanced.

Enzymes curated in Swiss-Prot (5 proteins, 5 organisms):
- Rattus norvegicus (Rat): Lipc, Hepatic triacylglycerol lipase (P07867; physiological direction left-to-right; experimental; PMID:1531641)
- Bos taurus (Bovine): LIPC, Hepatic triacylglycerol lipase (Q3SZ79; physiological direction left-to-right; by similarity)
- Homo sapiens (Human): LIPC, Hepatic triacylglycerol lipase (P11150; physiological direction left-to-right; by similarity)
- Mus musculus (Mouse): Lipc, Hepatic triacylglycerol lipase (P27656; physiological direction left-to-right; by similarity)
- Oryctolagus cuniculus (Rabbit): LIPC, Hepatic triacylglycerol lipase (O46559; physiological direction left-to-right; by similarity)

Literature: PMID:23066022, PMID:6643478, PMID:1865764, PMID:19800417

These participants make up RHEA:38651: 1,3-di-(9Z-octadecenoyl)-glycerol + H2O = 3-(9Z-octadecenoyl)-sn-glycerol + (9Z)-octadecenoate + H(+)
Gene Ontology function: GO:0120516 diacylglycerol lipase activity
Specific form of: 1,3-di-(9Z-octadecenoyl)-glycerol + H2O = 1-(9Z-octadecenoyl)-glycerol + (9Z)-octadecenoate + H(+) (RHEA:39939); a 1,3-diacylglycerol + H2O = a 3-acyl-sn-glycerol + a fatty acid + H(+) (RHEA:44876)
